MNXR104166: Heparin-glucosamine 3-O-sulfotransferase

Reaction: adenosine 3',5'-bisphosphate + Heparan sulfate, precursor 15 = 3'-phosphoadenylyl sulfate + Heparan sulfate, precursor 14
Not balanced or not checked.
Compounds:
- adenosine 3',5'-bisphosphate (MNXM1103458; chebi:58343), C10H11N5O10P2, charge -4, SMILES NC1=NC=NC2=C1N=CN2[C@@H]1O[C@H](COP(=O)([O-])[O-])[C@@H](OP(=O)([O-])[O-])[C@H]1O
- Heparan sulfate, precursor 15 (MNXM11785; biggM:hs_pre15)
- 3'-phosphoadenylyl sulfate (MNXM1104555; chebi:58339), C10H11N5O13P2S, charge -4, SMILES NC1=NC=NC2=C1N=CN2[C@@H]1O[C@H](COP(=O)([O-])OS(=O)(=O)[O-])[C@@H](OP(=O)([O-])[O-])[C@H]1O
- Heparan sulfate, precursor 14 (MNXM11784; biggM:hs_pre14)

The same reaction in each source database:
- BiGG S3T2g (Heparin-glucosamine 3-O-sulfotransferase): H+ + Heparan sulfate, precursor 15 + Adenosine 3',5'-bisphosphate = Heparan sulfate, precursor 14 + 3'-Phosphoadenylyl sulfate
